MNXR111227: reaction in the MetaNetX namespace

Reaction: UDP (MNXM1102130) + G13029 (MNXM9340) = UDP-N-acetyl-D-glucosamine (MNXM736712) + G13030 (MNXM9304)
Not balanced or not checked.
Compounds:
- UDP (MNXM1102130; keggG:G10619)
- G13029 (MNXM9340; keggG:G13029)
- UDP-N-acetyl-D-glucosamine (MNXM736712; keggG:G10610)
- G13030 (MNXM9304; keggG:G13030)
EC numbers: 2.4.1.-

The same reaction in each source database:
- KEGG R07625: UDP-N-acetyl-D-glucosamine + G13030 <=> UDP + G13029
